MNXR154217: reaction in the MetaNetX namespace

Reaction: acetaminophen glutathione conjugate = glycine + S-(5-acetamido-2-hydroxyphenyl)cysteine + L-glutamate
Not balanced or not checked.
Compounds:
- acetaminophen glutathione conjugate (MNXM2629; chebi:32639), C18H24N4O8S, charge 0, SMILES CC(=O)NC1=CC=C(O)C(SC[C@H](NC(=O)CC[C@H](N)C(=O)O)C(=O)NCC(=O)O)=C1
- glycine (MNXM29; chebi:57305), C2H5NO2, charge 0, SMILES [NH3+]CC(=O)[O-]
- S-(5-acetamido-2-hydroxyphenyl)cysteine (MNXM681236; chebi:133066), C11H14N2O4S, charge 0, SMILES CC(=O)NC1=CC=C(O)C(SCC(N)C(=O)O)=C1
- L-glutamate (MNXM741173; chebi:29985), C5H8NO4, charge -1, SMILES [NH3+][C@@H](CCC(=O)[O-])C(=O)[O-]

The same reaction in each source database:
- BiGG ACMPGLUTTRsc: L-Glutamate + Cysteine-conjugate-acetaminophen + Glycine = Acetaminophen-glutathione-conjugate
